Protein ubiquitination in Shigella flexneri

Class: Protein modification

Member: E3 ubiquitin-protein ligase IpaH1.4, gene ipaH1.4 (CP0265), UniProt A0A0H2USG1, EC 2.3.2.27
  S-ubiquitinyl-[E2 ubiquitin-conjugating enzyme]-L-cysteine + [acceptor protein]-L-lysine = [E2 ubiquitin-conjugating enzyme]-L-cysteine + N(6)-ubiquitinyl-[acceptor protein]-L-lysine. PMID:18997778, PMID:27572974, PMID:35294289
  Regulation: Exists in an autoinhibited state in the absence of substrate protein, probably due to interactions of the leucine-rich repeat domain with the catalytic domain. Is activated upon binding to a substrate protein.
  Location: Secreted. Host cytoplasm
  Function: E3 ubiquitin-protein ligase effector that inhibits host cell innate immunity during bacterial infection by catalyzing 'Lys-48'-linked polyubiquitination and subsequent degradation of host RNF31/HOIP, RBCK1/HOIL-1 and RNF213 (PubMed:18997778, PubMed:27572974, PubMed:35294289, PubMed:36610722, PubMed:40164614, PubMed:40205224). Host RNF31/HOIP is the catalytic component of the LUBAC complex, which conjugates linear ('Met-1'-linked) polyubiquitin chains at the surface of bacteria invading the host cytosol to form the ubiquitin coat surrounding bacteria (PubMed:27572974, PubMed:35294289). The bacterial ubiquitin coat acts as an 'eat-me' signal for xenophagy and promotes NF-kappa-B activation (PubMed:27572974, PubMed:28481331). By promoting degradation of host RNF31/HOIP and RNF213, IpaH1.4 prevents formation of the bacterial ubiquitin coat and activation of host cell innate immunity (PubMed:27572974, PubMed:28481331, PubMed:40164614, PubMed:40205224).
  Evidence for the pathway: experimental (PMID:18997778, PMID:27572974, PMID:35294289, PMID:40164614, PMID:40205224)
Member: E3 ubiquitin-protein ligase IpaH2.5, gene ipaH2.5 (CP0054), UniProt A0A0H2USC0, EC 2.3.2.27
  S-ubiquitinyl-[E2 ubiquitin-conjugating enzyme]-L-cysteine + [acceptor protein]-L-lysine = [E2 ubiquitin-conjugating enzyme]-L-cysteine + N(6)-ubiquitinyl-[acceptor protein]-L-lysine. PMID:27572974
  Regulation: Exists in an autoinhibited state in the absence of substrate protein, probably due to interactions of the leucine-rich repeat domain with the catalytic domain. Is activated upon binding to a substrate protein.
  Location: Secreted. Host cytoplasm
  Function: E3 ubiquitin-protein ligase effector that inhibits host cell innate immunity during bacterial infection by catalyzing 'Lys-48'-linked polyubiquitination and subsequent degradation of host RNF31/HOIP and RNF213 (PubMed:27572974, PubMed:36610722, PubMed:40205224). Host RNF31/HOIP is the catalytic component of the LUBAC complex, which conjugates linear ('Met-1'-linked) polyubiquitin chains at the surface of bacteria invading the host cytosol to form the ubiquitin coat surrounding bacteria (PubMed:27572974). The bacterial ubiquitin coat acts as an 'eat-me' signal for xenophagy and promotes NF-kappa-B activation (PubMed:27572974).
  Evidence for the pathway: experimental (PMID:27572974, PMID:36610722)
Member: E3 ubiquitin-protein ligase ipaH7.8, gene ipaH7.8 (CP0078), UniProt P18014, EC 2.3.2.27
  S-ubiquitinyl-[E2 ubiquitin-conjugating enzyme]-L-cysteine + [acceptor protein]-L-lysine = [E2 ubiquitin-conjugating enzyme]-L-cysteine + N(6)-ubiquitinyl-[acceptor protein]-L-lysine. PMID:30872533, PMID:34022140, PMID:34492225, PMID:36599845, PMID:36991122, PMID:36991125
  Location: Secreted. Host cytoplasm
  Evidence for the pathway: experimental (PMID:30872533, PMID:34022140, PMID:34492225, PMID:36599845, PMID:36991122, PMID:36991125)
Member: E3 ubiquitin-protein ligase ipaH9.8, gene ipaH9.8 (CP0226), UniProt Q8VSC3, EC 2.3.2.27
  S-ubiquitinyl-[E2 ubiquitin-conjugating enzyme]-L-cysteine + [acceptor protein]-L-lysine = [E2 ubiquitin-conjugating enzyme]-L-cysteine + N(6)-ubiquitinyl-[acceptor protein]-L-lysine. PMID:18005683, PMID:18997778, PMID:31216343, PMID:33303953
  Regulation: Exists in an autoinhibited state in the absence of substrate protein, due to interactions of the leucine-rich repeats with NEL domain (PubMed:20831869, PubMed:31216343, PubMed:33303953). Is activated upon binding to a substrate protein (PubMed:20831869, PubMed:31216343, PubMed:33303953).
  Location: Secreted. Host cytoplasm. Host nucleus
  Evidence for the pathway: experimental (PMID:18005683, PMID:18997778, PMID:31216343, PMID:33303953)
